Starch and sucrose metabolism in Lacticaseibacillus casei BL23
Subsystem of Koduru2022 - Lactobacillus casei BL23 (BioModels MODEL2210190002), a genome-scale metabolic model of Lacticaseibacillus casei BL23. It holds 20 reactions and 21 genes.

- ATP + D-Fructose 1-phosphate -> ADP + D-Fructose 1,6-bisphosphate + H+ in the cytoplasm. fructose-1-phosphate kinase (EC 2.7.1.56), encoded by COBRAProtein196 [LCABL_RS07665].
- H2O + Maltose -> 2 D-Glucose in the extracellular. exo alpha-glucosidase (EC 3.2.1.20), encoded by COBRAProtein358 [LCABL_RS11145].
- H2O + Sucrose -> D-Fructose + D-Glucose in the cytoplasm. alpha-glucoside glucohydrolase (EC 3.2.1.48), encoded by COBRAProtein358 [LCABL_RS11145].
- Maltose + Phosphate <-> beta-D-Glucose 1-phosphate + D-Glucose in the cytoplasm. maltose phosphorylase (EC 2.4.1.8), encoded by COBRAProtein353 [LCABL_RS05630].
- D-Glucose (glc-D_c) <-> D-Glucose (B-glc-D_c) in the cytoplasm. D-glucose 1-epimerase, encoded by COBRAProtein612 [LCABL_RS03620].
- H2O + alpha,alpha'-Trehalose 6-phosphate -> D-Glucose 6-phosphate + D-Glucose in the cytoplasm. trehalose-6-phosphate hydrolase (EC 3.2.1.93), encoded by COBRAProtein511 [LCABL_RS03390].
- H2O + Trehalose -> 2 D-Glucose in the extracellular. exo alfa-1,4-glucosidase or trehalase (EC 3.2.1.28), encoded by COBRAProtein511 [LCABL_RS03390].
- H2O + strch -> D-Glucose + Starch, structure 2 (1,6-{2[1,4-Glc], [1,4-Glc]}) in the cytoplasm. 1,4-alpha-D-Glucan glucanohydrolase (EC 3.2.1.1), encoded by COBRAProtein511 [LCABL_RS03390].
- H2O + Starch, structure 2 (1,6-{2[1,4-Glc], [1,4-Glc]}) -> D-Glucose + Maltose in the cytoplasm. oligo-1,6-glucosidase (EC 3.2.1.10), encoded by COBRAProtein355 [LCABL_RS05625].
- H2O + Maltose -> 2 D-Glucose in the cytoplasm. alpha-glucosidase (EC 3.2.1.20), encoded by COBRAProtein355 [LCABL_RS05625] or COBRAProtein354 [LCABL_RS05620] or COBRAProtein356 [LCABL_RS05645].
- Cellulose + 3 H2O -> 4 D-Glucose in the cytoplasm. 1,4-beta-D-Glucan glucohydrolase (EC 3.2.1.21), encoded by COBRAProtein418 [LCABL_RS09750] or COBRAProtein419 [LCABL_RS11535] or COBRAProtein579 [LCABL_RS03770] or COBRAProtein580 [LCABL_RS10755].
- H2O + Stachyose -> D-Galactose + 14 H+ + Raffinose in the cytoplasm. Stachyose galactohydrolase, encoded by COBRAProtein237 [LCABL_RS11030].
- H2O + Raffinose -> D-Fructose + Melibiose in the cytoplasm. invertase, cytoplasmic (EC 3.2.1.26), encoded by COBRAProtein205 [LCABL_RS11155].
- H2O + Kestose 6 phosphate -> D-Fructose + Sucrose 6-phosphate in the cytoplasm. beta-fructofuranosidase(Kestose) (EC 3.2.1.26), encoded by COBRAProtein205 [LCABL_RS11155].
- H2O + Sucrose 6-phosphate -> D-Fructose + D-Glucose 6-phosphate in the cytoplasm. beta-fructofuranosidase (EC 3.2.1.26), encoded by COBRAProtein205 [LCABL_RS11155].
- cellobiose + H2O -> 2 D-Glucose in the cytoplasm. cellobiose glucohydrolase, encoded by COBRAProtein644 [LCABL_RS02545].
- H2O + Trehalose -> 2 D-Glucose in the cytoplasm. alpha,alpha-trehalase (EC 3.2.1.28), encoded by COBRAProtein666 [LCABL_RS01805].
- Glycogen + Phosphate -> D-Glucose 1-phosphate in the cytoplasm. glycogen phosphorylase (EC 2.4.1.1), encoded by COBRAProtein256 [LCABL_RS10730] and COBRAProtein257 [LCABL_RS10735].
- ATP + D-Glucose 1-phosphate + H+ -> ADPglucose + Diphosphate in the cytoplasm. glucose-1-phosphate adenylyltransferase (EC 2.7.7.27), encoded by COBRAProtein259 [LCABL_RS10745] or COBRAProtein260 [LCABL_RS10750].
- ADPglucose -> ADP + Glycogen + H+ in the cytoplasm. glycogen synthase (ADPGlc) (EC 2.4.1.21), encoded by COBRAProtein258 [LCABL_RS10740].

Genes: COBRAProtein196, COBRAProtein205, COBRAProtein256, COBRAProtein257, COBRAProtein258, COBRAProtein259, COBRAProtein260, COBRAProtein353, COBRAProtein355, COBRAProtein354, COBRAProtein356, COBRAProtein358, COBRAProtein511, COBRAProtein418, COBRAProtein419, COBRAProtein579, COBRAProtein580, COBRAProtein237, COBRAProtein644, COBRAProtein612, COBRAProtein666